Text mining of the figure suggests these Homo sapiens genes: VHL, MTOR, TGFA, EGFR

Caption: The VHL protein makes a complex with other proteins and targets hypoxia inducible factor for ubiquitin-mediated degradation. This is an oxygen-sensitive process; when the oxygen level is normoxic, the VHL complex targets HIF and degrades it. When there is hypoxia, HIF is not degraded and this causes the transcription of a number of genes known to be important in cancer, such as vascular endothelial growth factor (VEGF), platelet derived growth factor (PDGF) and transforming growth factor α (TGF-α). Knowledge of the VHL/HIF pathway provides the foundation for the development of novel therapeutic approaches to the treatment of patients with advanced kidney cancer. Five FDA approved agents, sunitinib, sorafenib, temsirolimus, everolimus and bevacizumab are currently used in treatment of patients with advanced clear cell kidney cancer.() (Adapted from Pfaffenroth, et al.())
Paper: Molecular Diagnosis and Therapy of Kidney Cancer. W. Marston Linehan, et al. Annu Rev Med. ;61:329-343. PMC2921612, F1
Pathway figure: Molecular Diagnosis and Therapy of Kidney Cancer
